VCAM1: pathway-derived functional interactions
Reactome functional interaction network. Organism: Homo sapiens.

VCAM1 acts on [activation] PTK2, PTK2B, SRC.
VCAM1 is acted on by [activation] TNF.
VCAM1 is acted on by [expression control] ETS1, JUN, NFKB1, NFKB2, POU2F1, RELA.
VCAM1 is functionally linked, without direction, to [same complex, shared input] ABI1, ITGA9, ITGAD, ITGB2, ITGB7, PXN, TLN1.
VCAM1 is functionally linked, without direction, to [same reaction] PTPRA.
VCAM1 is functionally linked, without direction, to [shared input] THBS1.
VCAM1 is inhibited by (-) [inhibition, same complex, shared input] ITGA4, ITGB1.